a CMP-N-acyl-beta-neuraminate (cpd40242) in ModelSEED biochemistry

formula C19H26N4O16PR, charge -2; SMILES *C(=O)N[C@H]1[C@H]([C@@H](O)[C@@H](O)CO)O[C@](OP(=O)([O-])OC[C@H]2O[C@@H](n3ccc(N)nc3=O)[C@H](O)[C@@H]2O)(C(=O)[O-])C[C@@H]1O

ChEBI 68671

Formed in:
- CTP + N-Acylneuraminate <=> PPi + a CMP-N-acyl-beta-neuraminate (rxn48677)
Consumed in:
- H2O + a CMP-N-acyl-beta-neuraminate <=> CMP + H+ + N-Acylneuraminate (rxn49333)